Reaction: N(2)-formyl-N(1)-(5-phospho-beta-D-ribosyl)glycinamide (MNXM1094915) + H(+) (MNXM1) + ADP (MNXM40333) + phosphate (MNXM9) = N(1)-(5-phospho-beta-D-ribosyl)glycinamide (MNXM1104522) + formate (MNXM39) + ATP (MNXM3)
Mass and charge balanced.
Compounds:
- N(2)-formyl-N(1)-(5-phospho-beta-D-ribosyl)glycinamide (MNXM1094915; chebi:147286), C8H13N2O9P, charge -2, SMILES O=CNCC(=O)N[C@@H]1O[C@H](COP(=O)([O-])[O-])[C@@H](O)[C@H]1O
- H(+) (MNXM1; mnx:PROTON), H, charge 1, SMILES [H+]
- ADP (MNXM40333; chebi:456216), C10H12N5O10P2, charge -3, SMILES NC1=NC=NC2=C1N=CN2[C@@H]1O[C@H](COP(=O)([O-])OP(=O)([O-])[O-])[C@@H](O)[C@H]1O
- phosphate (MNXM9; chebi:43474), HO4P, charge -2, SMILES [H]OP(=O)([O-])[O-]
- N(1)-(5-phospho-beta-D-ribosyl)glycinamide (MNXM1104522; chebi:143788), C7H14N2O8P, charge -1, SMILES [NH3+]CC(=O)N[C@@H]1O[C@H](COP(=O)([O-])[O-])[C@@H](O)[C@H]1O
- formate (MNXM39; chebi:15740), CHO2, charge -1, SMILES [H]C(=O)[O-]
- ATP (MNXM3; chebi:30616), C10H12N5O13P3, charge -4, SMILES NC1=NC=NC2=C1N=CN2[C@@H]1O[C@H](COP(=O)([O-])OP(=O)([O-])OP(=O)([O-])[O-])[C@@H](O)[C@H]1O

The same reaction in each source database:
- BiGG: ADP C10H12N5O10P2 + N2-Formyl-N1-(5-phospho-D-ribosyl)glycinamide + H+ + Phosphate = ATP C10H12N5O13P3 + Formate + N1-(5-Phospho-D-ribosyl)glycinamide
- KEGG: Formate + ATP + 5'-Phosphoribosylglycinamide <=> ADP + Orthophosphate + 5'-Phosphoribosyl-N-formylglycinamide
- MetaCyc: N1-(5-phospho-beta-D-ribosyl)glycinamide + formate + ATP => H+ + N2-formyl-N1-(5-phospho-beta-D-ribosyl)glycinamide + ADP + phosphate
- Rhea: N(1)-(5-phospho-beta-D-ribosyl)glycinamide + formate + ATP = N(2)-formyl-N(1)-(5-phospho-beta-D-ribosyl)glycinamide + ADP + phosphate + H(+)
- SABIO-RK: ATP + Formate + 5'-Phosphoribosylglycinamide = ADP + Phosphate + 5'-Phosphoribosyl-N-formylglycinamide
- ModelSEED: ATP + Formate + GAR = ADP + Phosphate + H+ + N-Formyl-GAR
- VMH: ATP + Formate + N1-(5-Phospho-D-ribosyl)glycinamide => h + ADP + hydrogenphosphate + N2-Formyl-N1-(5-phospho-D-ribosyl)glycinamide

Names: GAR transformylase-T; formate:N1-(5-phospho-beta-D-ribosyl)glycinamide ligase (ADP-forming); glycinamide ribonucleotide transformylase; GARtransformylase-T; Phosphoribosylglycinamide formyltransferase 2; R06974; GARTRANSFORMYL2-RXN.d; phosphoribosylglycinamide formyltransferase 2
EC numbers: 2.1.2; 2.1.2.-; 6.3.1.21 (phosphoribosylglycinamide formyltransferase 2)
Source identifiers: BiGG GART, KEGG R06974, MetaCyc GARTRANSFORMYL2-RXN, Rhea 24829, SABIO-RK 7480, ModelSEED rxn04783, ModelSEED rxn32430, VMH GART
MetaNetX MNXR166374
